A KEGG ortholog group

Pathways:
Spliceosome (map03040)

Functional classification:
KEGG Orthology (KO) > Brite Hierarchies > Protein families: genetic information processing > Messenger RNA biogenesis
KEGG Orthology (KO) > Brite Hierarchies > Protein families: genetic information processing > Spliceosome
KEGG Orthology (KO) > Brite Hierarchies > Protein families: genetic information processing > DNA replication proteins
Messenger RNA biogenesis > Eukaryotic type > mRNA processing factors > 3' end processing > U7-dependent histone pre-mRNA processing factors
Spliceosome > Complex A > U1 snRNP components > Sm proteins
Spliceosome > Complex A > U2 snRNP components > Sm proteins
Spliceosome > Complex B > U1 snRNP components > Sm proteins
Spliceosome > Complex B > U2 snRNP components > Sm proteins
Spliceosome > Complex B > U4/U6.U5 tri-snRNP components > Sm proteins
Spliceosome > Complex C > U2 snRNP components > Sm proteins
Spliceosome > Complex C > U4/U6.U5 tri-snRNP components > Sm proteins
DNA replication proteins > Eukaryotic type > DNA Replication Termination Factors > Telomerase complex (fungi) > Sm core complex

The ortholog described above: small nuclear ribonucleoprotein G
KEGG ortholog K11099
Symbol: SNRPG, SMG

Genes in model organisms:
Homo sapiens (human): SNRPG
Mus musculus (house mouse): Snrpg
Drosophila melanogaster (fruit fly): SNRPG
Caenorhabditis elegans (nematode): snr-7
Saccharomyces cerevisiae (budding yeast): SMX2
Arabidopsis thaliana (thale cress): SNRNP-G, AT3G11500
Rattus norvegicus (rat): 120099778, 120100604, Snrpg, Snrpgl1
Danio rerio (zebrafish): snrpg
Schizosaccharomyces pombe (fission yeast): smg1
Oryza sativa japonica (Japanese rice): 4333092, 4343870

Cross-references:
GO: 0030532

References:
Camasses A et al. Interactions within the yeast Sm core complex: from proteins to amino acids. Mol Cell Biol 18:1956-66 (1998) PMID:9528767
Chari A et al. An assembly chaperone collaborates with the SMN complex to generate spliceosomal SnRNPs. Cell 135:497-509 (2008) doi:10.1016/j.cell.2008.09.020
